Ortholog: peptidylprolyl isomerase (cyclophilin 38)
KEGG ortholog K27682
Symbol: CYP38
EC: 5.2.1.8

[Functional classification]
* KEGG Orthology (KO) > Not Included in Pathway or Brite > Unclassified: metabolism > Enzymes with EC numbers
* Enzymes > 5. Isomerases > 5.2  cis-trans-Isomerases > 5.2.1  cis-trans Isomerases (only sub-subclass identified to date) > 5.2.1.8  peptidylprolyl isomerase

[Genes in model organisms]
* Arabidopsis thaliana (thale cress): CYP38
* Oryza sativa japonica (Japanese rice): 4345443
* Synechocystis sp. PCC 6803: sll0408

[Cross-references]
* COG: COG0652
* GO: 0003755

[References]
* Fu A et al. A chloroplast cyclophilin functions in the assembly and maintenance of photosystem II in Arabidopsis thaliana. Proc Natl Acad Sci U S A 104:15947-52 (2007) PMID:17909185
